# Muraglitazar (USAN/INN)
KEGG drug D05091

[Properties]
Formula: C29H28N2O7
Exact mass: 516.1897
Mol weight: 516.54

[Efficacy]
Antidiabetic, Antidyslipidemia, Peroxisome proliferator-activated receptor (PPAR) agonist

[Targets]
NR1C1 (PPARA)
NR1C3 (PPARG)

[Pathways of the targets]
PPAR signaling pathway (hsa03320)
Glucagon signaling pathway (hsa04922)

[Class]
Antidiabetic agent
DG01685  Insulin sensitizer
DG01795  PPAR gamma agonist
DG01732  Non-thiazolidinedione type PPAR agonist

[Classification]
Drug groups > Antidiabetic agent > DG01685  Insulin sensitizer > DG01795  PPAR gamma agonist > DG01732  Non-thiazolidinedione type PPAR agonist
Target-based classification of drugs > Nuclear receptors > Thyroid hormone like receptors > Peroxisome proliferator-activated receptor (PPAR) > NR1C1 (PPARA)
Target-based classification of drugs > Nuclear receptors > Thyroid hormone like receptors > Peroxisome proliferator-activated receptor (PPAR) > NR1C3 (PPARG)

[Comment]
Treatment of type-2 diabetes mellitus, mixed dyslipidemia, atherosclerosis, and metabolic syndrome

[Cross-references]
CAS: 331741-94-7
PubChem: 47206817
LigandBox: D05091
